auramycinone:NADP+ 7-oxidoreductase
KEGG reaction R06677

Equation:
Auraviketone + NADPH + H+ <=> Auramycinone + NADP+

Compounds:
NADPH (C00005, C21H30N7O17P3)
NADP+ (C00006, C21H29N7O17P3)
H+ (C00080, H)
Auraviketone (C12417, C21H16O8)
Auramycinone (C12419, C21H18O8)

Substrate-product pairs:
NADPH / NADP+ (RC00001)
Auraviketone / Auramycinone (RC00234)

Pathways:
Biosynthesis of type II polyketide products (map01057)
Biosynthesis of secondary metabolites (map01110)

Enzymes:
aklaviketone reductase (EC 1.1.1.362)

Orthologs:
nogalaviketone/aklaviketone reductase (snoaF, dnrE, K15944)

References:
Kantola J et al. Elucidation of anthracyclinone biosynthesis by stepwise cloning of genes for anthracyclines from three different Streptomyces spp. Microbiology 146 ( Pt 1):155-63 (2000) PMID:10658662
